MNXR183492: reaction in the MetaNetX namespace

Reaction: 7-oxatyphasterol (MNXM726214) + 3 Oxidized flavoprotein (MNXM729105) + 4 H2O (WATER) = 3 Reduced flavoprotein (MNXM728241) + 6-deoxotyphasterol (MNXM732428) + 3 O2 (MNXM735438)
Not balanced or not checked.
Compounds:
- 7-oxatyphasterol (MNXM726214; metacycM:CPD-12497), C28H48O5, charge 0, SMILES CC(C)[C@H](C)[C@@H](O)[C@H](O)[C@@H](C)C1CCC2C3COC(=O)[C@H]4C[C@H](O)CC[C@]4(C)C3CC[C@@]21C
- Oxidized flavoprotein (MNXM729105; seedM:cpd12264)
- H2O (WATER; mnx:WATER), H2O, charge 0, SMILES [H]O[H]
- Reduced flavoprotein (MNXM728241; seedM:cpd12238)
- 6-deoxotyphasterol (MNXM732428; chebi:20717), C28H50O3, charge 0, SMILES CC(C)[C@H](C)[C@@H](O)[C@H](O)[C@@H](C)[C@H]1CC[C@H]2[C@@H]3CC[C@H]4C[C@H](O)CC[C@]4(C)[C@H]3CC[C@]12C
- O2 (MNXM735438; chebi:15379), O2, charge 0, SMILES O=O

The same reaction in each source database:
- ModelSEED rxn40425: 3 O2 + 3 Reduced flavoprotein + 6-Deoxotyphasterol = 4 H2O + 3 Oxidized flavoprotein + 7-Oxatyphasterol
